Tetradecanoylphorbol Acetate (part 8 of 18)
Oryctolagus cuniculus, Comparative Toxicogenomics Database, MeSH D013755

- [Tetradecanoylphorbol Acetate co-treated with Ionomycin] results in decreased expression of HTR7 mRNA (PMID 25613284)
- [Tetradecanoylphorbol Acetate co-treated with Ionomycin] results in decreased expression of HTRA1 mRNA (PMID 25613284)
- [Tetradecanoylphorbol Acetate co-treated with Ionomycin] results in decreased expression of HTRA4 mRNA (PMID 25613284)
- [Tetradecanoylphorbol Acetate co-treated with Ionomycin] results in increased expression of HUS1 mRNA (PMID 25613284)
- [Tetradecanoylphorbol Acetate co-treated with Ionomycin] results in increased expression of HUWE1 mRNA (PMID 25613284)
- [Tetradecanoylphorbol Acetate co-treated with Ionomycin] results in increased expression of HYAL2 mRNA (PMID 25613284)
- [Tetradecanoylphorbol Acetate co-treated with Ionomycin] results in decreased expression of HYCC1 mRNA (PMID 25613284)
- [Tetradecanoylphorbol Acetate co-treated with Ionomycin] results in increased expression of HYLS1 mRNA (PMID 25613284)
- [Tetradecanoylphorbol Acetate co-treated with Ionomycin] results in increased expression of HYPK mRNA (PMID 25613284)
- [Tetradecanoylphorbol Acetate co-treated with Ionomycin] results in increased expression of IARS1 mRNA (PMID 25613284)
- [Tetradecanoylphorbol Acetate co-treated with Ionomycin] results in decreased expression of ICAM2 mRNA (PMID 25613284)
- [Tetradecanoylphorbol Acetate co-treated with Ionomycin] results in increased expression of ICOS mRNA (PMID 25613284)
- [Tetradecanoylphorbol Acetate co-treated with Ionomycin] affects the expression of ID2 mRNA (PMID 25613284)
- [Tetradecanoylphorbol Acetate co-treated with Ionomycin] affects the expression of IDE mRNA (PMID 25613284)
- [Tetradecanoylphorbol Acetate co-treated with Ionomycin] results in decreased expression of IDH1 mRNA (PMID 25613284)
- [Tetradecanoylphorbol Acetate co-treated with Ionomycin] results in decreased expression of IDH2 mRNA (PMID 25613284)
- [Tetradecanoylphorbol Acetate co-treated with Ionomycin] affects the expression of IER3 mRNA (PMID 25613284)
- [Tetradecanoylphorbol Acetate co-treated with Ionomycin] results in decreased expression of IFI35 mRNA (PMID 25613284)
- [Tetradecanoylphorbol Acetate co-treated with Ionomycin] results in decreased expression of IFI44L mRNA (PMID 25613284)
- [Tetradecanoylphorbol Acetate co-treated with Ionomycin] results in decreased expression of IFIH1 mRNA (PMID 25613284)
- [Tetradecanoylphorbol Acetate co-treated with Ionomycin] results in decreased expression of IFIT2 mRNA (PMID 25613284)
- [Tetradecanoylphorbol Acetate co-treated with Ionomycin] results in decreased expression of IFIT3 mRNA (PMID 25613284)
- [Tetradecanoylphorbol Acetate co-treated with Ionomycin] results in decreased expression of IFIT5 mRNA (PMID 25613284)
- [Tetradecanoylphorbol Acetate co-treated with Ionomycin] results in decreased expression of IFNAR1 mRNA (PMID 25613284)
- [Tetradecanoylphorbol Acetate co-treated with Ionomycin] results in decreased expression of IFNAR2 mRNA (PMID 25613284)
- [Tetradecanoylphorbol Acetate co-treated with Ionomycin] results in increased expression of IFNG mRNA (PMID 25613284)
- [Tetradecanoylphorbol Acetate co-treated with Ionomycin] results in decreased expression of IFNGR1 mRNA (PMID 25613284)
- [Tetradecanoylphorbol Acetate co-treated with Ionomycin] results in decreased expression of IFNGR2 mRNA (PMID 25613284)
- [Tetradecanoylphorbol Acetate co-treated with Ionomycin] results in increased expression of IFRD1 mRNA (PMID 25613284)
- [Tetradecanoylphorbol Acetate co-treated with Ionomycin] results in decreased expression of IFT122 mRNA (PMID 25613284)
- [Tetradecanoylphorbol Acetate co-treated with Ionomycin] results in increased expression of IFT25 mRNA (PMID 25613284)
- [Tetradecanoylphorbol Acetate co-treated with Ionomycin] results in increased expression of IFT43 mRNA (PMID 25613284)
- [Tetradecanoylphorbol Acetate co-treated with Ionomycin] results in increased expression of IFT52 mRNA (PMID 25613284)
- [Tetradecanoylphorbol Acetate co-treated with Ionomycin] results in increased expression of IFT56 mRNA (PMID 25613284)
- [Tetradecanoylphorbol Acetate co-treated with Ionomycin] results in increased expression of IFT57 mRNA (PMID 25613284)
- [Tetradecanoylphorbol Acetate co-treated with Ionomycin] results in decreased expression of IFT74 mRNA (PMID 25613284)
- [Tetradecanoylphorbol Acetate co-treated with Ionomycin] results in decreased expression of IGF1 mRNA (PMID 25613284)
- [Tetradecanoylphorbol Acetate co-treated with Ionomycin] results in decreased expression of IGF2R mRNA (PMID 25613284)
- [Tetradecanoylphorbol Acetate co-treated with Ionomycin] results in decreased expression of IGLL1 mRNA (PMID 25613284)
- [Tetradecanoylphorbol Acetate co-treated with Ionomycin] affects the expression of IGSF3 mRNA (PMID 25613284)
- [Tetradecanoylphorbol Acetate co-treated with Ionomycin] results in decreased expression of IGSF6 mRNA (PMID 25613284)
- [Tetradecanoylphorbol Acetate co-treated with Ionomycin] results in decreased expression of IGSF9B mRNA (PMID 25613284)
- [Tetradecanoylphorbol Acetate co-treated with Ionomycin] results in decreased expression of IHH mRNA (PMID 25613284)
- [Tetradecanoylphorbol Acetate co-treated with Ionomycin] results in decreased expression of IKBKE mRNA (PMID 25613284)
- [Tetradecanoylphorbol Acetate co-treated with Ionomycin] results in increased expression of IKZF1 mRNA (PMID 25613284)
- [Tetradecanoylphorbol Acetate co-treated with Ionomycin] results in decreased expression of IKZF3 mRNA (PMID 25613284)
- [Tetradecanoylphorbol Acetate co-treated with Ionomycin] results in increased expression of IL10 mRNA (PMID 25613284)
- [Tetradecanoylphorbol Acetate co-treated with Ionomycin] results in decreased expression of IL10RA mRNA (PMID 25613284)
- [Tetradecanoylphorbol Acetate co-treated with Ionomycin] results in increased expression of IL12A mRNA (PMID 25613284)
- [Tetradecanoylphorbol Acetate co-treated with Ionomycin] results in decreased expression of IL12RB2 mRNA (PMID 25613284)
- [Tetradecanoylphorbol Acetate co-treated with Ionomycin] results in increased expression of IL13 mRNA (PMID 25613284)
- [Tetradecanoylphorbol Acetate co-treated with Ionomycin] results in decreased expression of IL13RA1 mRNA (PMID 25613284)
- [Tetradecanoylphorbol Acetate co-treated with Ionomycin] results in decreased expression of IL15 mRNA (PMID 25613284)
- [Tetradecanoylphorbol Acetate co-treated with Ionomycin] results in decreased expression of IL16 mRNA (PMID 25613284)
- [Tetradecanoylphorbol Acetate co-treated with Ionomycin] results in increased expression of IL17A mRNA (PMID 25613284)
- [Tetradecanoylphorbol Acetate co-treated with Ionomycin] results in increased expression of IL17F mRNA (PMID 25613284)
- [Tetradecanoylphorbol Acetate co-treated with Ionomycin] results in decreased expression of IL17RA mRNA (PMID 25613284)
- [Tetradecanoylphorbol Acetate co-treated with Ionomycin] results in decreased expression of IL18 mRNA (PMID 25613284)
- [Tetradecanoylphorbol Acetate co-treated with Ionomycin] results in decreased expression of IL18BP mRNA (PMID 25613284)
- [Tetradecanoylphorbol Acetate co-treated with Ionomycin] results in decreased expression of IL18R1 mRNA (PMID 25613284)
- [Tetradecanoylphorbol Acetate co-treated with Ionomycin] results in decreased expression of IL18RAP mRNA (PMID 25613284)
- [Tetradecanoylphorbol Acetate co-treated with Ionomycin] results in decreased expression of IL1B mRNA (PMID 25613284)
- [Tetradecanoylphorbol Acetate co-treated with Ionomycin] results in decreased expression of IL1R2 mRNA (PMID 25613284)
- [Tetradecanoylphorbol Acetate co-treated with Ionomycin] results in decreased expression of IL1RAP mRNA (PMID 25613284)
- [Tetradecanoylphorbol Acetate co-treated with Ionomycin] results in decreased expression of IL1RL1 mRNA (PMID 25613284)
- [Tetradecanoylphorbol Acetate co-treated with Ionomycin] results in decreased expression of IL1RN mRNA (PMID 25613284)
- [Tetradecanoylphorbol Acetate co-treated with Ionomycin] results in increased expression of IL2 mRNA (PMID 25613284)
- [Tetradecanoylphorbol Acetate co-treated with Ionomycin] results in increased expression of IL21 mRNA (PMID 25613284)
- [Tetradecanoylphorbol Acetate co-treated with Ionomycin] results in increased expression of IL22 mRNA (PMID 25613284)
- [Tetradecanoylphorbol Acetate co-treated with Ionomycin] results in decreased expression of IL22RA2 mRNA (PMID 25613284)
- [Tetradecanoylphorbol Acetate co-treated with Ionomycin] results in decreased expression of IL2RG mRNA (PMID 25613284)
- [Tetradecanoylphorbol Acetate co-treated with Ionomycin] results in increased expression of IL31 mRNA (PMID 25613284)
- [Tetradecanoylphorbol Acetate co-treated with Ionomycin] results in increased expression of IL33 mRNA (PMID 25613284)
- [Tetradecanoylphorbol Acetate co-treated with Ionomycin] results in increased expression of IL34 mRNA (PMID 25613284)
- [Tetradecanoylphorbol Acetate co-treated with Ionomycin] results in decreased expression of IL36G mRNA (PMID 25613284)
- [Tetradecanoylphorbol Acetate co-treated with Ionomycin] results in decreased expression of IL37 mRNA (PMID 25613284)
- [Tetradecanoylphorbol Acetate co-treated with Ionomycin] results in decreased expression of IL3RA mRNA (PMID 25613284)
- [Tetradecanoylphorbol Acetate co-treated with Ionomycin] results in increased expression of IL4 mRNA (PMID 25613284)
- [Tetradecanoylphorbol Acetate co-treated with Ionomycin] results in increased expression of IL6 mRNA (PMID 25613284)
- [Tetradecanoylphorbol Acetate co-treated with Ionomycin] results in decreased expression of IL6R mRNA (PMID 25613284)
- [Tetradecanoylphorbol Acetate co-treated with Ionomycin] affects the expression of IL6ST mRNA (PMID 25613284)
- [Tetradecanoylphorbol Acetate co-treated with Ionomycin] results in decreased expression of IL7R mRNA (PMID 25613284)
- [Tetradecanoylphorbol Acetate co-treated with Ionomycin] results in increased expression of IL9 mRNA (PMID 25613284)
- [Tetradecanoylphorbol Acetate co-treated with Ionomycin] results in decreased expression of ILDR2 mRNA (PMID 25613284)
- [Tetradecanoylphorbol Acetate co-treated with Ionomycin] results in increased expression of ILF2 mRNA (PMID 25613284)
- [Tetradecanoylphorbol Acetate co-treated with Ionomycin] results in increased expression of ILF3 mRNA (PMID 25613284)
- [Tetradecanoylphorbol Acetate co-treated with Ionomycin] results in increased expression of IMMP1L mRNA (PMID 25613284)
- [Tetradecanoylphorbol Acetate co-treated with Ionomycin] results in increased expression of IMP3 mRNA (PMID 25613284)
- [Tetradecanoylphorbol Acetate co-treated with Ionomycin] results in increased expression of IMP4 mRNA (PMID 25613284)
- [Tetradecanoylphorbol Acetate co-treated with Ionomycin] affects the expression of IMPA2 mRNA (PMID 25613284)
- [Tetradecanoylphorbol Acetate co-treated with Ionomycin] results in increased expression of IMPDH2 mRNA (PMID 25613284)
- [Tetradecanoylphorbol Acetate co-treated with Ionomycin] results in increased expression of INA mRNA (PMID 25613284)
- [Tetradecanoylphorbol Acetate co-treated with Ionomycin] affects the expression of INCENP mRNA (PMID 25613284)
- [Tetradecanoylphorbol Acetate co-treated with Ionomycin] results in decreased expression of ING2 mRNA (PMID 25613284)
- [Tetradecanoylphorbol Acetate co-treated with Ionomycin] results in increased expression of INHBA mRNA (PMID 25613284)
- [Tetradecanoylphorbol Acetate co-treated with Ionomycin] results in increased expression of INIP mRNA (PMID 25613284)
- [Tetradecanoylphorbol Acetate co-treated with Ionomycin] results in decreased expression of INO80B mRNA (PMID 25613284)
- [Tetradecanoylphorbol Acetate co-treated with Ionomycin] results in decreased expression of INO80C mRNA (PMID 25613284)
- [Tetradecanoylphorbol Acetate co-treated with Ionomycin] results in decreased expression of INPP1 mRNA (PMID 25613284)
- [Tetradecanoylphorbol Acetate co-treated with Ionomycin] results in increased expression of INPP4B mRNA (PMID 25613284)
- [Tetradecanoylphorbol Acetate co-treated with Ionomycin] results in decreased expression of INPP5D mRNA (PMID 25613284)
- [Tetradecanoylphorbol Acetate co-treated with Ionomycin] results in decreased expression of INPP5F mRNA (PMID 25613284)
- [Tetradecanoylphorbol Acetate co-treated with Ionomycin] results in decreased expression of INPP5K mRNA (PMID 25613284)
- [Tetradecanoylphorbol Acetate co-treated with Ionomycin] results in increased expression of INTS2 mRNA (PMID 25613284)
- [Tetradecanoylphorbol Acetate co-treated with Ionomycin] results in increased expression of INTS6 mRNA (PMID 25613284)
- [Tetradecanoylphorbol Acetate co-treated with Ionomycin] results in decreased expression of IP6K1 mRNA (PMID 25613284)
- [Tetradecanoylphorbol Acetate co-treated with Ionomycin] results in decreased expression of IP6K2 mRNA (PMID 25613284)
- [Tetradecanoylphorbol Acetate co-treated with Ionomycin] results in increased expression of IP6K3 mRNA (PMID 25613284)
- [Tetradecanoylphorbol Acetate co-treated with Ionomycin] results in increased expression of IPO11 mRNA (PMID 25613284)
- [Tetradecanoylphorbol Acetate co-treated with Ionomycin] results in increased expression of IPO5 mRNA (PMID 25613284)
- [Tetradecanoylphorbol Acetate co-treated with Ionomycin] results in decreased expression of IQGAP1 mRNA (PMID 25613284)
- [Tetradecanoylphorbol Acetate co-treated with Ionomycin] results in decreased expression of IQGAP2 mRNA (PMID 25613284)
- [Tetradecanoylphorbol Acetate co-treated with Ionomycin] results in decreased expression of IQSEC1 mRNA (PMID 25613284)
- [Tetradecanoylphorbol Acetate co-treated with Ionomycin] results in increased expression of IRAG2 mRNA (PMID 25613284)
- [Tetradecanoylphorbol Acetate co-treated with Ionomycin] results in increased expression of IRAK1BP1 mRNA (PMID 25613284)
- [Tetradecanoylphorbol Acetate co-treated with Ionomycin] results in decreased expression of IRAK2 mRNA (PMID 25613284)
- [Tetradecanoylphorbol Acetate co-treated with Ionomycin] results in decreased expression of IRAK3 mRNA (PMID 25613284)
- [Tetradecanoylphorbol Acetate co-treated with Ionomycin] results in increased expression of IRF1 mRNA (PMID 25613284)
- [Tetradecanoylphorbol Acetate co-treated with Ionomycin] results in decreased expression of IRF2 mRNA (PMID 25613284)
- [Tetradecanoylphorbol Acetate co-treated with Ionomycin] results in decreased expression of IRF2BP2 mRNA (PMID 25613284)
- [Tetradecanoylphorbol Acetate co-treated with Ionomycin] results in increased expression of IRF3 mRNA (PMID 25613284)
- [Tetradecanoylphorbol Acetate co-treated with Ionomycin] results in increased expression of IRF4 mRNA (PMID 25613284)
- [Tetradecanoylphorbol Acetate co-treated with Ionomycin] results in decreased expression of IRF5 mRNA (PMID 25613284)
- [Tetradecanoylphorbol Acetate co-treated with Ionomycin] results in decreased expression of IRF7 mRNA (PMID 25613284)
- [Tetradecanoylphorbol Acetate co-treated with Ionomycin] results in increased expression of IRF8 mRNA (PMID 25613284)
- [Tetradecanoylphorbol Acetate co-treated with Ionomycin] results in decreased expression of IRF9 mRNA (PMID 25613284)
- [Tetradecanoylphorbol Acetate co-treated with Ionomycin] results in decreased expression of IRX4 mRNA (PMID 25613284)
- [Tetradecanoylphorbol Acetate co-treated with Ionomycin] results in increased expression of ISCA2 mRNA (PMID 25613284)
- [Tetradecanoylphorbol Acetate co-treated with Ionomycin] results in decreased expression of ISG15 mRNA (PMID 25613284)
- [Tetradecanoylphorbol Acetate co-treated with Ionomycin] results in decreased expression of ISG20 mRNA (PMID 25613284)
- [Tetradecanoylphorbol Acetate co-treated with Ionomycin] results in decreased expression of ISL2 mRNA (PMID 25613284)
- [Tetradecanoylphorbol Acetate co-treated with Ionomycin] results in decreased expression of ISOC1 mRNA (PMID 25613284)
- [Tetradecanoylphorbol Acetate co-treated with Ionomycin] results in decreased expression of ITFG1 mRNA (PMID 25613284)
- [Tetradecanoylphorbol Acetate co-treated with Ionomycin] results in decreased expression of ITFG2 mRNA (PMID 25613284)
- [Tetradecanoylphorbol Acetate co-treated with Ionomycin] affects the expression of ITGA1 mRNA (PMID 25613284)
- [Tetradecanoylphorbol Acetate co-treated with Ionomycin] results in decreased expression of ITGA11 mRNA (PMID 25613284)
- [Tetradecanoylphorbol Acetate co-treated with Ionomycin] results in increased expression of ITGA2 mRNA (PMID 25613284)
- [Tetradecanoylphorbol Acetate co-treated with Ionomycin] results in decreased expression of ITGA2B mRNA (PMID 25613284)
- [Tetradecanoylphorbol Acetate co-treated with Ionomycin] results in decreased expression of ITGA4 mRNA (PMID 25613284)
- [Tetradecanoylphorbol Acetate co-treated with Ionomycin] results in increased expression of ITGA6 mRNA (PMID 25613284)
- [Tetradecanoylphorbol Acetate co-treated with Ionomycin] results in increased expression of ITGA9 mRNA (PMID 25613284)
- [Tetradecanoylphorbol Acetate co-treated with Ionomycin] results in decreased expression of ITGAD mRNA (PMID 25613284)
- [Tetradecanoylphorbol Acetate co-treated with Ionomycin] results in decreased expression of ITGAE mRNA (PMID 25613284)
- [Tetradecanoylphorbol Acetate co-treated with Ionomycin] results in decreased expression of ITGAL mRNA (PMID 25613284)
- [Tetradecanoylphorbol Acetate co-treated with Ionomycin] results in decreased expression of ITGAX mRNA (PMID 25613284)
- [Tetradecanoylphorbol Acetate co-treated with Ionomycin] results in decreased expression of ITGB1 mRNA (PMID 25613284)
- [Tetradecanoylphorbol Acetate co-treated with Ionomycin] results in decreased expression of ITGB2 mRNA (PMID 25613284)
- [Tetradecanoylphorbol Acetate co-treated with Ionomycin] affects the expression of ITGB3 mRNA (PMID 25613284)
- [Tetradecanoylphorbol Acetate co-treated with Ionomycin] results in decreased expression of ITGB7 mRNA (PMID 25613284)
- [Tetradecanoylphorbol Acetate co-treated with Ionomycin] results in decreased expression of ITM2B mRNA (PMID 25613284)
- [Tetradecanoylphorbol Acetate co-treated with Ionomycin] results in increased expression of ITPA mRNA (PMID 25613284)
- [Tetradecanoylphorbol Acetate co-treated with Ionomycin] results in decreased expression of ITPR1 mRNA (PMID 25613284)
- [Tetradecanoylphorbol Acetate co-treated with Ionomycin] results in decreased expression of ITPR2 mRNA (PMID 25613284)
- [Tetradecanoylphorbol Acetate co-treated with Ionomycin] results in decreased expression of ITPR3 mRNA (PMID 25613284)
- [Tetradecanoylphorbol Acetate co-treated with Ionomycin] results in decreased expression of ITSN1 mRNA (PMID 25613284)
- [Tetradecanoylphorbol Acetate co-treated with Ionomycin] results in increased expression of IVNS1ABP mRNA (PMID 25613284)
- [Tetradecanoylphorbol Acetate co-treated with Ionomycin] results in increased expression of JADE1 mRNA (PMID 25613284)
- [Tetradecanoylphorbol Acetate co-treated with Ionomycin] results in decreased expression of JAG1 mRNA (PMID 25613284)
- [Tetradecanoylphorbol Acetate co-treated with Ionomycin] results in decreased expression of JAK1 mRNA (PMID 25613284)
- [Tetradecanoylphorbol Acetate co-treated with Ionomycin] results in increased expression of JAM2 mRNA (PMID 25613284)
- [Tetradecanoylphorbol Acetate co-treated with Ionomycin] results in decreased expression of JAML mRNA (PMID 25613284)
- [Tetradecanoylphorbol Acetate co-treated with Ionomycin] affects the expression of JARID2 mRNA (PMID 25613284)
- [Tetradecanoylphorbol Acetate co-treated with Ionomycin] results in decreased expression of JDP2 mRNA (PMID 25613284)
- [Tetradecanoylphorbol Acetate co-treated with Ionomycin] affects the expression of JMJD1C mRNA (PMID 25613284)
- [Tetradecanoylphorbol Acetate co-treated with Ionomycin] results in increased expression of JMJD6 mRNA (PMID 25613284)
- [Tetradecanoylphorbol Acetate co-treated with Ionomycin] results in increased expression of JPT1 mRNA (PMID 25613284)
- [Tetradecanoylphorbol Acetate co-treated with Ionomycin] affects the expression of JUN mRNA (PMID 25613284)
- [Tetradecanoylphorbol Acetate co-treated with Ionomycin] results in decreased expression of JUP mRNA (PMID 25613284)
- [Tetradecanoylphorbol Acetate co-treated with Ionomycin] results in decreased expression of KANSL1L mRNA (PMID 25613284)
- [Tetradecanoylphorbol Acetate co-treated with Ionomycin] results in decreased expression of KANSL2 mRNA (PMID 25613284)
- [Tetradecanoylphorbol Acetate co-treated with Ionomycin] results in increased expression of KARS1 mRNA (PMID 25613284)
- [Tetradecanoylphorbol Acetate co-treated with Ionomycin] results in increased expression of KAT2A mRNA (PMID 25613284)
- [Tetradecanoylphorbol Acetate co-treated with Ionomycin] results in decreased expression of KAT6B mRNA (PMID 25613284)
- [Tetradecanoylphorbol Acetate co-treated with Ionomycin] results in decreased expression of KAT8 mRNA (PMID 25613284)
- [Tetradecanoylphorbol Acetate co-treated with Ionomycin] results in increased expression of KATNBL1 mRNA (PMID 25613284)
- [Tetradecanoylphorbol Acetate co-treated with Ionomycin] results in decreased expression of KBTBD3 mRNA (PMID 25613284)
- [Tetradecanoylphorbol Acetate co-treated with Ionomycin] results in increased expression of KBTBD8 mRNA (PMID 25613284)
- [Tetradecanoylphorbol Acetate co-treated with Ionomycin] results in decreased expression of KCNA3 mRNA (PMID 25613284)
- [Tetradecanoylphorbol Acetate co-treated with Ionomycin] results in decreased expression of KCNAB2 mRNA (PMID 25613284)
- [Tetradecanoylphorbol Acetate co-treated with Ionomycin] results in decreased expression of KCNE3 mRNA (PMID 25613284)
- [Tetradecanoylphorbol Acetate co-treated with Ionomycin] results in increased expression of KCNMB1 mRNA (PMID 25613284)
- [Tetradecanoylphorbol Acetate co-treated with Ionomycin] results in decreased expression of KCNN2 mRNA (PMID 25613284)
- [Tetradecanoylphorbol Acetate co-treated with Ionomycin] results in decreased expression of KCTD12 mRNA (PMID 25613284)
- [Tetradecanoylphorbol Acetate co-treated with Ionomycin] results in decreased expression of KCTD20 mRNA (PMID 25613284)
- [Tetradecanoylphorbol Acetate co-treated with Ionomycin] results in decreased expression of KCTD4 mRNA (PMID 25613284)
- [Tetradecanoylphorbol Acetate co-treated with Ionomycin] results in increased expression of KCTD6 mRNA (PMID 25613284)
- [Tetradecanoylphorbol Acetate co-treated with Ionomycin] results in increased expression of KDELR2 mRNA (PMID 25613284)
- [Tetradecanoylphorbol Acetate co-treated with Ionomycin] results in decreased expression of KDM1B mRNA (PMID 25613284)
- [Tetradecanoylphorbol Acetate co-treated with Ionomycin] results in decreased expression of KDM2A mRNA (PMID 25613284)
- [Tetradecanoylphorbol Acetate co-treated with Ionomycin] results in decreased expression of KDM3A mRNA (PMID 25613284)
- [Tetradecanoylphorbol Acetate co-treated with Ionomycin] results in decreased expression of KDM4C mRNA (PMID 25613284)
- [Tetradecanoylphorbol Acetate co-treated with Ionomycin] results in decreased expression of KDM5A mRNA (PMID 25613284)
- [Tetradecanoylphorbol Acetate co-treated with Ionomycin] results in decreased expression of KDM5B mRNA (PMID 25613284)
- [Tetradecanoylphorbol Acetate co-treated with Ionomycin] results in decreased expression of KDM7A mRNA (PMID 25613284)
- [Tetradecanoylphorbol Acetate co-treated with Ionomycin] results in increased expression of KDSR mRNA (PMID 25613284)
- [Tetradecanoylphorbol Acetate co-treated with Ionomycin] results in increased expression of KGD4 mRNA (PMID 25613284)
- [Tetradecanoylphorbol Acetate co-treated with Ionomycin] results in increased expression of KHDRBS1 mRNA (PMID 25613284)
- [Tetradecanoylphorbol Acetate co-treated with Ionomycin] results in decreased expression of KHK mRNA (PMID 25613284)
- [Tetradecanoylphorbol Acetate co-treated with Ionomycin] results in increased expression of KIAA1143 mRNA (PMID 25613284)
- [Tetradecanoylphorbol Acetate co-treated with Ionomycin] affects the expression of KIAA1614 mRNA (PMID 25613284)
- [Tetradecanoylphorbol Acetate co-treated with Ionomycin] results in decreased expression of KIDINS220 mRNA (PMID 25613284)
- [Tetradecanoylphorbol Acetate co-treated with Ionomycin] affects the expression of KIF11 mRNA (PMID 25613284)
- [Tetradecanoylphorbol Acetate co-treated with Ionomycin] results in decreased expression of KIF13A mRNA (PMID 25613284)
- [Tetradecanoylphorbol Acetate co-treated with Ionomycin] affects the expression of KIF15 mRNA (PMID 25613284)
- [Tetradecanoylphorbol Acetate co-treated with Ionomycin] results in increased expression of KIF18A mRNA (PMID 25613284)
- [Tetradecanoylphorbol Acetate co-treated with Ionomycin] results in increased expression of KIF20A mRNA (PMID 25613284)
- [Tetradecanoylphorbol Acetate co-treated with Ionomycin] results in increased expression of KIF20B mRNA (PMID 25613284)
- [Tetradecanoylphorbol Acetate co-treated with Ionomycin] affects the expression of KIF23 mRNA (PMID 25613284)
- [Tetradecanoylphorbol Acetate co-treated with Ionomycin] results in increased expression of KIF24 mRNA (PMID 25613284)
- [Tetradecanoylphorbol Acetate co-treated with Ionomycin] results in decreased expression of KIF2A mRNA (PMID 25613284)
- [Tetradecanoylphorbol Acetate co-treated with Ionomycin] affects the expression of KIF4A mRNA (PMID 25613284)
- [Tetradecanoylphorbol Acetate co-treated with Ionomycin] results in decreased expression of KIF5C mRNA (PMID 25613284)
- [Tetradecanoylphorbol Acetate co-treated with Ionomycin] results in decreased expression of KIFAP3 mRNA (PMID 25613284)
- [Tetradecanoylphorbol Acetate co-treated with Ionomycin] affects the expression of KIFC1 mRNA (PMID 25613284)
- [Tetradecanoylphorbol Acetate co-treated with Ionomycin] affects the expression of KIT mRNA (PMID 25613284)
- [Tetradecanoylphorbol Acetate co-treated with Ionomycin] results in decreased expression of KIZ mRNA (PMID 25613284)
- [Tetradecanoylphorbol Acetate co-treated with Ionomycin] results in decreased expression of KLC4 mRNA (PMID 25613284)
- [Tetradecanoylphorbol Acetate co-treated with Ionomycin] results in increased expression of KLF1 mRNA (PMID 25613284)
- [Tetradecanoylphorbol Acetate co-treated with Ionomycin] affects the expression of KLF10 mRNA (PMID 25613284)
- [Tetradecanoylphorbol Acetate co-treated with Ionomycin] results in decreased expression of KLF12 mRNA (PMID 25613284)
- [Tetradecanoylphorbol Acetate co-treated with Ionomycin] results in decreased expression of KLF3 mRNA (PMID 25613284)
- [Tetradecanoylphorbol Acetate co-treated with Ionomycin] results in increased expression of KLF4 mRNA (PMID 25613284)
- [Tetradecanoylphorbol Acetate co-treated with Ionomycin] results in increased expression of KLF6 mRNA (PMID 25613284)
- [Tetradecanoylphorbol Acetate co-treated with Ionomycin] results in decreased expression of KLF7 mRNA (PMID 25613284)
- [Tetradecanoylphorbol Acetate co-treated with Ionomycin] results in decreased expression of KLHL12 mRNA (PMID 25613284)
- [Tetradecanoylphorbol Acetate co-treated with Ionomycin] results in decreased expression of KLHL20 mRNA (PMID 25613284)
- [Tetradecanoylphorbol Acetate co-treated with Ionomycin] affects the expression of KLHL21 mRNA (PMID 25613284)
- [Tetradecanoylphorbol Acetate co-treated with Ionomycin] results in decreased expression of KLHL24 mRNA (PMID 25613284)
- [Tetradecanoylphorbol Acetate co-treated with Ionomycin] results in decreased expression of KLHL28 mRNA (PMID 25613284)
- [Tetradecanoylphorbol Acetate co-treated with Ionomycin] results in decreased expression of KLHL35 mRNA (PMID 25613284)
- [Tetradecanoylphorbol Acetate co-treated with Ionomycin] results in decreased expression of KLHL42 mRNA (PMID 25613284)
- [Tetradecanoylphorbol Acetate co-treated with Ionomycin] results in decreased expression of KLHL6 mRNA (PMID 25613284)
- [Tetradecanoylphorbol Acetate co-treated with Ionomycin] results in decreased expression of KLHL9 mRNA (PMID 25613284)
- [Tetradecanoylphorbol Acetate co-treated with Ionomycin] results in decreased expression of KLRG1 mRNA (PMID 25613284)
- [Tetradecanoylphorbol Acetate co-treated with Ionomycin] results in decreased expression of KMO mRNA (PMID 25613284)
- [Tetradecanoylphorbol Acetate co-treated with Ionomycin] results in increased expression of KMT2B mRNA (PMID 25613284)
- [Tetradecanoylphorbol Acetate co-treated with Ionomycin] results in decreased expression of KMT2C mRNA (PMID 25613284)
- [Tetradecanoylphorbol Acetate co-treated with Ionomycin] results in decreased expression of KMT5B mRNA (PMID 25613284)
- [Tetradecanoylphorbol Acetate co-treated with Ionomycin] affects the expression of KNL1 mRNA (PMID 25613284)
- [Tetradecanoylphorbol Acetate co-treated with Ionomycin] results in increased expression of KNTC1 mRNA (PMID 25613284)
- [Tetradecanoylphorbol Acetate co-treated with Ionomycin] results in increased expression of KPNA1 mRNA (PMID 25613284)
- [Tetradecanoylphorbol Acetate co-treated with Ionomycin] results in increased expression of KPNA2 mRNA (PMID 25613284)
- [Tetradecanoylphorbol Acetate co-treated with Ionomycin] results in increased expression of KPNA4 mRNA (PMID 25613284)
- [Tetradecanoylphorbol Acetate co-treated with Ionomycin] results in increased expression of KPNB1 mRNA (PMID 25613284)
- [Tetradecanoylphorbol Acetate co-treated with Ionomycin] results in decreased expression of KRCC1 mRNA (PMID 25613284)
- [Tetradecanoylphorbol Acetate co-treated with Ionomycin] results in increased expression of KRR1 mRNA (PMID 25613284)
- [Tetradecanoylphorbol Acetate co-treated with Ionomycin] results in decreased expression of KRT19 mRNA (PMID 25613284)
- [Tetradecanoylphorbol Acetate co-treated with Ionomycin] results in decreased expression of KRT23 mRNA (PMID 25613284)
